Bile acid degradation: steps and enzymes across species

Class: Lipid metabolism. Curated in 3 organisms.

Members:
- 3-oxocholoyl-CoA 4-desaturase (EC 1.3.1.115), 1 protein: 7alpha,12alpha-dihydroxy-3-oxochol-24-oyl-CoA + NAD(+) = 7alpha,12alpha-dihydroxy-3-oxochol-4-en-24-oyl-CoA + NADH + H(+); 7alpha-hydroxy-3-oxochol-24-oyl-CoA + NAD(+) = 7alpha-hydroxy-3-oxochol-4-en-24-oyl-CoA + NADH + H(+)
- Bile acid transporter, 1 protein
- 7-beta-hydroxy-3-oxochol-24-oyl-CoA 4-desaturase (EC 1.3.1.116), 1 protein: 7beta-hydroxy-3-oxochol-24-oyl-CoA + NAD(+) = 7beta-hydroxy-3-oxochol-4-en-24-oyl-CoA + NADH + H(+)
- Bile acid-inducible operon protein I, 1 protein
- 3-dehydro-bile acid delta(4,6)-reductase (EC 1.3.1.114), 1 protein: 3-oxocholan-24-oyl-CoA + NAD(+) = 3-oxochol-4-en-24-oyl-CoA + NADH + H(+); 3-oxochol-4-en-24-oyl-CoA + NAD(+) = 3-oxochol-4,6-dien-24-oyl-CoA + NADH + H(+); 12alpha-hydroxy-3-oxocholan-24-oyl-CoA + NAD(+) = 12alpha-hydroxy-3-oxochol-4-en-24-oyl-CoA + NADH + H(+); 12alpha-hydroxy-3-oxochol-4-en-24-oyl-CoA + NAD(+) = 12alpha-hydroxy-3-oxochola-4,6-dien-24-oyl-CoA + NADH + H(+)
- Sulfotransferase 2A8 (EC 2.8.2.34), 1 protein: cholate + 3'-phosphoadenylyl sulfate = cholate 7-sulfate + adenosine 3',5'-bisphosphate + H(+); glycocholate + 3'-phosphoadenylyl sulfate = glycocholate 7-sulfate + adenosine 3',5'-bisphosphate + H(+); taurocholate + 3'-phosphoadenylyl sulfate = taurocholate 7-sulfate + adenosine 3',5'-bisphosphate + H(+); chenodeoxycholate + 3'-phosphoadenylyl sulfate = chenodeoxycholate 7-sulfate + adenosine 3',5'-bisphosphate + H(+); glycochenodeoxycholate + 3'-phosphoadenylyl sulfate = glycochenodeoxycholate 7-sulfate + adenosine 3',5'-bisphosphate + H(+); taurochenodeoxycholate + 3'-phosphoadenylyl sulfate = taurochenodeoxycholate 7-sulfate + adenosine 3',5'-bisphosphate + H(+); alpha-muricholate + 3'-phosphoadenylyl sulfate = alpha-muricholate 7-sulfate + adenosine 3',5'-bisphosphate + H(+)
